Ortholog: Baculoviridae DNA-directed RNA polymerase subunit p47
KEGG ortholog K26137
Symbol: P47

[Functional classification]
KEGG Orthology (KO) > Brite Hierarchies > Viral protein families > Viral proteins
Viral proteins > dsDNA viruses > Autographa californica nuclear polyhedrosis virus

[References]
Carstens EB et al. Sequence, transcriptional mapping, and overexpression of p47, a baculovirus gene regulating late gene expression. J Virol 67:2513-20 (1993) PMID:8474157
Guarino LA et al. A virus-encoded RNA polymerase purified from baculovirus-infected cells. J Virol 72:7985-91 (1998) PMID:9733837
